muricholic acid
Mus musculus, Comparative Toxicogenomics Database, MeSH C004821

Interactions in context:
- ABCB4 affects the secretion of muricholic acid (PMID 12967592)
- [AHR gene mutant form affects the susceptibility to Tetrachlorodibenzodioxin] which results in decreased secretion of muricholic acid (PMID 29452137)
- AHR gene mutant form inhibits the reaction [Tetrachlorodibenzodioxin results in decreased secretion of muricholic acid] (PMID 29452137)
- AHR gene mutant form results in increased secretion of muricholic acid (PMID 32679164)
- [Taurocholic Acid co-treated with muricholic acid co-treated with tauromuricholic acid] results in increased expression of CXCL1 mRNA (PMID 22098667)
- [Taurocholic Acid co-treated with muricholic acid co-treated with tauromuricholic acid] results in increased expression of CXCL2 mRNA (PMID 22098667)
- FECH protein affects the abundance of muricholic acid (PMID 29906468)
- HSD11B1 gene mutant form results in decreased abundance of muricholic acid (PMID 25061560)
- HSD11B1 gene mutant form results in increased abundance of muricholic acid (PMID 25061560)
- [Taurocholic Acid co-treated with muricholic acid co-treated with tauromuricholic acid] results in increased expression of ICAM1 mRNA (PMID 22098667)
- IL10 gene mutant form results in decreased abundance of muricholic acid (PMID 27580383)
- [1,4-bis(2-(3,5-dichloropyridyloxy))benzene binds to and affects the activity of NR1I3 protein] which affects the secretion of and affects the abundance of muricholic acid (PMID 26984780)
- POR gene mutant form results in decreased abundance of muricholic acid (PMID 25034404)
- PPARA gene mutant form affects the abundance of muricholic acid (PMID 29175453)
- [PPARA gene mutant form results in increased susceptibility to Clofibrate] which results in increased abundance of muricholic acid (PMID 29175453)
- SLCO1A1 protein affects the abundance of muricholic acid (PMID 21914718, 22461449)

Effects on cell and tissue processes:
- [Dexamethasone affects bile acid biosynthetic process] which results in decreased abundance of muricholic acid, in Liver (PMID 29222744)
- [Dexamethasone affects bile acid biosynthetic process] which results in increased abundance of muricholic acid, in Ileum (PMID 29222744)
- [[Dexamethasone co-treated with Ibuprofen] affects bile acid biosynthetic process] which results in decreased abundance of muricholic acid, in Liver (PMID 29222744)
- [[Dexamethasone co-treated with Ibuprofen] affects bile acid biosynthetic process] which results in increased abundance of muricholic acid, in Ileum (PMID 29222744)
- [1-Naphthylisothiocyanate affects bile acid metabolic process] which results in decreased abundance of muricholic acid, in Liver (PMID 32579994, 37348807)
- [1-Naphthylisothiocyanate affects bile acid metabolic process] which results in increased abundance of muricholic acid, in Plasma (PMID 32579994)
- [beta-hexachlorocyclohexane affects bile acid metabolic process] which results in decreased abundance of muricholic acid, in Gallbladder (PMID 28392238)
- [Dichlorodiphenyl Dichloroethylene affects bile acid metabolic process] which results in decreased abundance of muricholic acid, in Gallbladder (PMID 28392238)
- [Diclofenac affects bile acid metabolic process] which results in decreased abundance of muricholic acid, in Liver (PMID 38815664)
- [Ibuprofen affects bile acid metabolic process] which results in decreased abundance of muricholic acid, in Liver (PMID 38815664)
- [Indomethacin affects bile acid metabolic process] which results in decreased abundance of muricholic acid, in Liver (PMID 38815664)
- [procymidone affects bile acid metabolic process] which results in decreased abundance of muricholic acid, in Serum (PMID 36764477)
- SEW2871 inhibits the reaction [[1-Naphthylisothiocyanate affects bile acid metabolic process] which results in decreased abundance of muricholic acid], in Liver (PMID 32579994)
- SEW2871 inhibits the reaction [[1-Naphthylisothiocyanate affects bile acid metabolic process] which results in increased abundance of muricholic acid], in Plasma (PMID 32579994)
- [[tectorigenin co-treated with 1-Naphthylisothiocyanate] affects bile acid metabolic process] which results in increased abundance of muricholic acid, in Plasma (PMID 37348807)
- [[triptolide co-treated with Lipopolysaccharides] results in increased bile acid metabolic process] which results in increased abundance of muricholic acid, in Serum (PMID 36328986)
- [[tris(chloroethyl)phosphate affects bile acid metabolic process] which affects the abundance of Bile Acids and Salts] which results in decreased abundance of muricholic acid, in Liver (PMID 35780845)
- [[Ethinyl Estradiol co-treated with Metformin] results in decreased bile acid secretion] which results in decreased secretion of muricholic acid, in Liver (PMID 34058177)
- [Metformin results in increased bile acid secretion] which results in increased secretion of muricholic acid, in Liver (PMID 34058177)
- [Tetrachlorodibenzodioxin affects bile acid secretion] which results in decreased secretion of muricholic acid, in Bile (PMID 29452137)
- [1-(2-cyano-3,12-dioxooleana-1,9-dien-28-oyl) imidazole results in increased canalicular bile acid transport] which results in increased abundance of muricholic acid, in Bile (PMID 32738332)
- [1-(2-cyano-3,12-dioxooleana-1,9-dien-28-oyl) imidazole results in increased canalicular bile acid transport] which results in increased abundance of muricholic acid, in Liver (PMID 32738332)
- [KEAP1 gene mutant form affects canalicular bile acid transport] which results in decreased abundance of muricholic acid, in Serum (PMID 32738332)
- [KEAP1 gene mutant form affects canalicular bile acid transport] which results in decreased abundance of muricholic acid, in Liver (PMID 32738332)
- [NFE2L2 gene mutant form affects canalicular bile acid transport] which results in increased abundance of muricholic acid, in Bile (PMID 32738332)
- [[NFE2L2 gene mutant form affects the susceptibility to 1-(2-cyano-3,12-dioxooleana-1,9-dien-28-oyl) imidazole] which affects canalicular bile acid transport] which results in increased abundance of muricholic acid, in Serum (PMID 32738332)
- [Atorvastatin affects regulation of bile acid metabolic process] which results in increased abundance of muricholic acid, in Serum (PMID 25278499)
- [Atorvastatin affects regulation of bile acid metabolic process] which results in increased abundance of muricholic acid, in Liver (PMID 25278499)
- [Atorvastatin affects regulation of bile acid metabolic process] which results in increased abundance of muricholic acid, in Intestine, Large (PMID 25278499)
- [Atorvastatin affects regulation of bile acid metabolic process] which results in increased abundance of muricholic acid, in Feces (PMID 25278499)
- [Clofibrate affects regulation of bile acid metabolic process] which results in decreased abundance of muricholic acid, in Liver (PMID 29175453)
- [Clofibrate affects regulation of bile acid metabolic process] which results in decreased abundance of muricholic acid, in Serum (PMID 29175453)
- [Dextran Sulfate affects regulation of bile acid metabolic process] which results in decreased abundance of muricholic acid, in Bile (PMID 27580383)
- [[Dietary Fats co-treated with Streptozocin] results in decreased regulation of bile acid metabolic process] which results in decreased abundance of muricholic acid, in Liver (PMID 29382564)
- [[Dietary Fats co-treated with Streptozocin] results in decreased regulation of bile acid metabolic process] which results in decreased abundance of muricholic acid, in Ileum (PMID 29382564)
- [Dietary Fats results in decreased regulation of bile acid metabolic process] which results in decreased abundance of muricholic acid, in Ileum (PMID 29382564)
- [GW 4064 affects regulation of bile acid metabolic process] which results in increased abundance of muricholic acid, in Blood (PMID 27609522)
- [Methamphetamine results in decreased regulation of bile acid metabolic process] which results in decreased abundance of muricholic acid, in Cecum (PMID 35688268)
- obeticholic acid inhibits the reaction [[Methamphetamine results in decreased regulation of bile acid metabolic process] which results in decreased abundance of muricholic acid], in Cecum (PMID 35688268)
- [obeticholic acid results in decreased regulation of bile acid metabolic process] which results in increased abundance of muricholic acid, in Cecum (PMID 35688268)
- [Polystyrenes affects regulation of bile acid metabolic process] which results in increased abundance of muricholic acid, in Cecum (PMID 38291899)
- [Arsenic affects steroid metabolic process] which results in increased abundance of muricholic acid, in Serum (PMID 37888683)
- GW 4064 inhibits the reaction [[Arsenic affects steroid metabolic process] which results in increased abundance of muricholic acid], in Serum (PMID 37888683)
